Pathway figure: Translocation and generation of toxic metabolites to the neuroglial circuitry mediating cognitive functions
Paper: Current Perspectives and Mechanisms of Relationship between Intestinal Microbiota Dysfunction and Dementia: A Review. Menizibeya O. Welcome. Dement Geriatr Cogn Dis Extra. 2018 Sep-Dec;8(3):360-381. PMC6244112, Fig. 3
Candidate Homo sapiens genes, from OCR of the figure and alias matching: GRM8, GRM7, GRIN3A, GRIN1, GRIN3B, GRM3, GRM4, NFKB1, GRM6, GRM2, GRM1, GRIN2C, GRIN2A, GRIN2D, GRIN2B, GRM5

Caption: Translocation and generation of toxic metabolites to the neuroglial circuitry mediating cognitive functions. The toxins cause defects in the blood-brain barrier leading to increased translocation of more toxic metabolites and proinflammatory factors to the brain. These factors (e.g., proinflammatory cytokines and chemokines) mediate intracellular signaling that lead to protein and lipid breakdown, mitochondrial dysfunction, and disordered transport processes that culminate in neuroinflammation and neurodegeneration characterized for dementia and other brain diseases [, ]. For instance, dysbiosis has been associated with increased circulating neurotoxic interleukin mediators, which in turn predispose to the development of neurodegenerative diseases [, ]. Furthermore, ageing is associated with increased circulating neurotoxic mediators such as TNF-α, IL-6, and C-reactive protein, which can directly cause low-grade inflammation, that predispose the individual to the development of dementia and other diseases including diabetes []. The microbe-derived amyloids on the membrane of neurons, glia, and epithelial cells can stimulate pattern recognition receptors (PRRs) such as TLRs, causing local and possibly systemic inflammation, at least in part through their interaction with Peyer patches and other immune components of the gut []. Increased production of toxic metabolites by the activities of disordered gut microbiota has been implicated in metabolic disorders and local and systemic inflammatory responses [, , ]. As part of the toxic metabolites transported to the brain, amyloids can initiate a series of intracellular signaling via activation of PPRs such as RAGE, resulting in the activation of microglia [] and phagocytosis of the amyloids [, ]. The binding of the metabolites or amyloids also initiate downstream signaling mediated via NF-κB pathways with resultant activation of the expression of proinflammatory cytokines, resulting in neuroinflammation, excitotoxicity, and oxidative stress [, ]. Pathological signaling of proinflammatory cytokines such as IL-1β, IL-6, and TNF-α via the JAK-STAT (Janus kinase/signal transducers and activators of transcription) pathway in the central nervous system can disorganize microtubules via yet unknown mechanisms that lead to dysfunctions of microglia, the main immune sentinels of the central nervous system [, , , ]. These microglia progressively lose the ability to clear cellular debris including amyloid proteins, which further stimulate signaling cascades that culminate in cell death [, ]. In the case of dementia due to Alzheimer's disease, the accumulating amyloid deposits provoke an inflammatory response that disorganizes the several protective mechanisms that favor neurodegeneration []. In addition, signaling pathways that initiate gene transcription such as p38 and other protein kinases are activated []. Furthermore, dysfunctions of amyloid peptide-degrading enzymes such as insulysin, neprilysin, and matrix metallopeptidase 9 have been reported in an animal model of dementia []. All these processes lead to neurodegeneration which favors the development of dementia or worsens the progression of the disease [, ]. It should be noted, however, that PRRs are regulated by molecules such as nucleotide-binding oligomerization domain (NOD)-like receptor (NLRs) and Toll-interacting protein (TOLLIP) among others [, ]. Toxigenic metabolites that favor the development of dementia and other neurodegenerative diseases may cause substantial defects in these regulatory peptides, thereby resulting to neuroimmune defects that underlie the development of the disease [, ].
